A KEGG ortholog group

[Reactions catalysed]
- Quinone + Succinate <=> Hydroquinone + Fumarate (R02164)

[Pathways]
- Citrate cycle (TCA cycle) (map00020)
- Oxidative phosphorylation (map00190)
- Pyruvate metabolism (map00620)
- Butanoate metabolism (map00650)
- Carbon fixation pathways in prokaryotes (map00720)
- Metabolic pathways (map01100)
- Biosynthesis of secondary metabolites (map01110)
- Microbial metabolism in diverse environments (map01120)
- Carbon metabolism (map01200)
- Two-component system (map02020)

[Modules]
- Citrate cycle (TCA cycle, Krebs cycle) (M00009)
- Citrate cycle, second carbon oxidation, 2-oxoglutarate => oxaloacetate (M00011)
- Fumarate reductase, prokaryotes (M00150)
- Methylcitrate cycle (M00982)

The ortholog described above: succinate dehydrogenase subunit D
KEGG ortholog K00247
Symbol: frdD

[Genes in model organisms]
- Escherichia coli K-12 MG1655: frdD
- Mycobacterium tuberculosis H37Rv: frdD

[Cross-references]
- COG: COG3080

[References]
- Jones HM and Gunsalus RP. Transcription of the Escherichia coli fumarate reductase genes (frdABCD) and their coordinate regulation by oxygen, nitrate, and fumarate. J Bacteriol 164:1100-9 (1985) PMID:2999070
- Iverson TM et al. Structure of the Escherichia coli fumarate reductase respiratory complex. Science 284:1961-6 (1999) doi:10.1126/science.284.5422.1961
